EFG1 regulon (part 3 of 3)
Candida parapsilosis CDC317, YEASTRACT+

Systematic name: CPAR2_701620
Targets: 4169 genes: 1276 with DNA binding evidence, 3787 with expression evidence, 894 with both
Sign: positive means that the factor raises the gene's expression

CPAR2_700900, CPAR2_701000, CPAR2_701010, CPAR2_701060, CPAR2_701070, CPAR2_701090, CPAR2_701130, CPAR2_701190, CPAR2_701230, CPAR2_701280, CPAR2_701290, CPAR2_701350, CPAR2_701370, CPAR2_701380, CPAR2_701390, CPAR2_701400, CPAR2_701490, CPAR2_701520, CPAR2_701540, CPAR2_701710, CPAR2_701720, CPAR2_701780, CPAR2_701800, CPAR2_701820, CPAR2_701870,
CPAR2_701880, CPAR2_701910, CPAR2_701960, CPAR2_701990, CPAR2_702000, CPAR2_702010, CPAR2_702040, CPAR2_702070, CPAR2_702100, CPAR2_702110, CPAR2_702150, CPAR2_702160, CPAR2_702170, CPAR2_702180, CPAR2_702190, CPAR2_702210, CPAR2_702220, CPAR2_702260, CPAR2_702280, CPAR2_702420, CPAR2_702440, CPAR2_702470, CPAR2_702500, CPAR2_702520, CPAR2_702530,
CPAR2_702580, CPAR2_702600, CPAR2_702620, CPAR2_702670, CPAR2_702680, CPAR2_702700, CPAR2_702710, SAP92, CPAR2_702740, CPAR2_702820, CPAR2_702830, CPAR2_702890, CPAR2_702960, CPAR2_703010, CPAR2_703020, CPAR2_703040, CPAR2_703050, CPAR2_703070, CPAR2_703090, CPAR2_703150, CPAR2_703250, CPAR2_703300, CPAR2_703360, CPAR2_703370, CPAR2_703430,
CPAR2_703440, CPAR2_703470, CPAR2_703480, CPAR2_703500, CPAR2_703520, CPAR2_703530, CPAR2_703540, CPAR2_703560, CPAR2_703640, CPAR2_703680, CPAR2_703740, CPAR2_703790, CPAR2_703830, CPAR2_703860, CPAR2_703880, CPAR2_703890, CPAR2_703970, CPAR2_704040, CPAR2_704050, CPAR2_704080, CPAR2_704090, CPAR2_704120, CPAR2_704150, CPAR2_704160, CPAR2_704230,
CPAR2_704250, CPAR2_800030, REP1, CPAR2_800090, CPAR2_800110, CPAR2_800140, CPAR2_800150, CPAR2_800270, CPAR2_800280, CPAR2_800290, CPAR2_800310, CPAR2_800330, CPAR2_800380, CPAR2_800400, CPAR2_800410, CPAR2_800430, CPAR2_800440, CPAR2_800480, CPAR2_800620, CPAR2_800670, CPAR2_800730, CPAR2_800740, CPAR2_800840, CPAR2_800850, CPAR2_800910,
CPAR2_800920, CPAR2_801090, CPAR2_801120, CPAR2_801140, CPAR2_801150, CPAR2_801170, CPAR2_801190, CPAR2_801210, CPAR2_801220, CPAR2_801230, CPAR2_801240, CPAR2_801310, CPAR2_801320, CPAR2_801350, CPAR2_801360, ERG25, CPAR2_801420, CPAR2_801430, CPAR2_801490, CPAR2_801520, CPAR2_801590, CPAR2_801610, CPAR2_801630, CPAR2_801680, CPAR2_801770,
CPAR2_801840, CPAR2_801930, CPAR2_802040, CPAR2_802060, CPAR2_802070, CPAR2_802120, CPAR2_802150, CPAR2_802160, CPAR2_802220, CPAR2_802240, CPAR2_802250, CPAR2_802260, CPAR2_802270, CPAR2_802320, CPAR2_802340, CPAR2_802350, CPAR2_802380, CPAR2_802520, CPAR2_802550, CPAR2_802600, CPAR2_802640, CPAR2_802680, CPAR2_802690, CPAR2_802700, CPAR2_802740,
CPAR2_802770, CPAR2_802800, CPAR2_802850, CPAR2_802890, CPAR2_802920, CPAR2_802940, CPAR2_802970, CPAR2_802980, CPAR2_803050, CPAR2_803060, CPAR2_803080, CPAR2_803090, CPAR2_803120, CPAR2_803140, CPAR2_803170, CPAR2_803180, CPAR2_803190, CPAR2_803200, CPAR2_803245, CPAR2_803250, CPAR2_803290, CPAR2_803370, CPAR2_803450, CPAR2_803530, CPAR2_803560,
CPAR2_803590, CPAR2_803610, CPAR2_803630, CPAR2_803640, CPAR2_803660, CPAR2_803780, CPAR2_803800, CPAR2_803810, CPAR2_803880, CPAR2_803910, CPAR2_803920, CPAR2_803930, CPAR2_803970, CPAR2_803980, CPAR2_804000, CPAR2_804100, CPAR2_804110, CPAR2_804130, CPAR2_804270, CPAR2_804320, CPAR2_804360, CPAR2_804380, CPAR2_804410, CPAR2_804460, CPAR2_804470,
CPAR2_804500, CPAR2_804530, CPAR2_804550, CPAR2_804560, CPAR2_804570, CPAR2_804580, CPAR2_804590, CPAR2_804620, CPAR2_804630, CPAR2_804670, CPAR2_804750, CPAR2_804760, CPAR2_804780, CPAR2_804790, CPAR2_804820, CPAR2_804830, CPAR2_804840, CPAR2_804850, CPAR2_804860, CPAR2_804900, CPAR2_805010, CPAR2_805120, CPAR2_805150, CPAR2_805170, CPAR2_805190,
CPAR2_805210, CPAR2_805220, CPAR2_805330, CPAR2_805340, CPAR2_805380, CPAR2_805410, CPAR2_805430, CPAR2_805500, CPAR2_805510, CPAR2_805530, CPAR2_805570, CPAR2_805620, CPAR2_805630, CPAR2_805660, CPAR2_805730, CPAR2_805740, CPAR2_805790, CPAR2_805830, CPAR2_805840, CPAR2_805860, CPAR2_805920, CPAR2_805930, CPAR2_805950, CPAR2_805970, CPAR2_805990,
CPAR2_806010, CPAR2_806090, CPAR2_806100, CPAR2_806150, CPAR2_806230, CPAR2_806290, CPAR2_806300, CPAR2_806320, CPAR2_806330, CPAR2_806350, CPAR2_806360, CPAR2_806370, CPAR2_806400, CPAR2_806470, PIR1, CPAR2_806500, CPAR2_806520, CPAR2_806680, CPAR2_806730, CPAR2_806740, CPAR2_806750, CPAR2_806760, CPAR2_806810, CPAR2_806840, CPAR2_806850,
CPAR2_806860, CPAR2_806870, CPAR2_806880, CPAR2_806890, CPAR2_806900, CPAR2_806960, CPAR2_806980, CPAR2_807000, CPAR2_807010, CPAR2_807020, CPAR2_807040, CPAR2_807110, CPAR2_807120, CPAR2_807170, CPAR2_807220, CPAR2_807290, CPAR2_807380, CPAR2_807390, CPAR2_807450, CPAR2_807540, CPAR2_807570, CPAR2_807580, CPAR2_807590, CPAR2_807600, CPAR2_807610,
CPAR2_807620, CPAR2_807630, CPAR2_807690, CPAR2_807700, CPAR2_807710, CPAR2_807770, CPAR2_807800, CPAR2_807840, CPAR2_807870, CPAR2_807880, CPAR2_807890, CPAR2_807920, CPAR2_807940, CPAR2_807980, CPAR2_807990, CPAR2_808020, CPAR2_808090, CPAR2_808190, CPAR2_808240, CPAR2_808260, CPAR2_808270, CPAR2_808310, CPAR2_808350, CPAR2_808360, CPAR2_808390,
CPAR2_808440, CPAR2_808480, CPAR2_808490, CPAR2_808530, CPAR2_808570, CPAR2_808600, CPAR2_808660, CPAR2_808670, CPAR2_808700, CPAR2_808730, CPAR2_808770, CPAR2_808800, CPAR2_808820, CPAR2_808830, CPAR2_808860, CPAR2_808870, CPAR2_808900, CPAR2_808930, CPAR2_808950, CPAR2_808980, CPAR2_809000, CPAR2_809040, CPR-C1, CPR-C2, CUP9,
CYC1, CapafMp01, CapafMp02, CapafMp06, CapafMp06.1, CapafMp06.2, CapafMp10, CapafMp13, CapafMr01, CapafMr02, DED81, ECM331, ECM42, ERG11, FET3, FTR1, GAL1, GAL10, GCF1, GCN4, GCV2, GLC7, GLK1, HGC1, HIS1,
HIS3, HIS7, HOM2, HSP60, ICL1, ILV1, KRE1, LEU42, LYS1, MDJ1, MGE1, MGM101, MNP1, MNX2, MRPL4, MTP1, MUP1, NAR1, OLE1, OYE32, PCL5, PDA1, PDC11, PGA30, PHO15,
PLB3, PTR2, REI1, RHD3, RPO21, SAPP1, SAPP2, SAPP3, SCR2, SFC1, TPO3, TRP3, TRP4, TYS1, UPC2, WSC1, XOG1, YHM2, tE(UUC)4, tF(GAA)1, tF(GAA)2, tG(GCC)1, tK(CUU)3, tP(UGG)1, tR(UCU)2,
tS(AGA)1, tT(AGU)1, tY(GUA)1, tY(GUA)2, ITS1, ITS2

RNA-seq analysis - WT vs TF Deletion (indirect evidence; PMID 25233198). Strain CLIB214. Condition: Grown in SD medium with 50 mM glucose at 37 ºC to and A600 of 1. Transcription factor gene deletion. Genes positively regulated (1853):
ACB1, ACO1, ADH, ALS1, ALS3, APC1, ATF1, ATP1, BAT22, BUL1, CDR1, CFL5, CNH1, CPAR2_100030, CPAR2_100080, CPAR2_100120, CPAR2_100150, CPAR2_100220, CPAR2_100280, CPAR2_100290, CPAR2_100330, HBT3, CPAR2_100500, CPAR2_100560, CPAR2_100690,
CPAR2_100720, CPAR2_100730, CPAR2_100830, CPAR2_100900, CPAR2_100910, CPAR2_100980, CPAR2_101020, CPAR2_101030, CPAR2_101040, CPAR2_101050, CPAR2_101080, CPAR2_101190, CPAR2_101200, CPAR2_101240, CPAR2_101270, CPAR2_101350, CPAR2_101360, CPAR2_101370, CPAR2_101400, CPAR2_101420, CPAR2_101440, CPAR2_101470, CPAR2_101520, CPAR2_101530, CPAR2_101540,
CPAR2_101560, CPAR2_101580, CPAR2_101590, CPAR2_101640, CPAR2_101680, CPAR2_101690, CPAR2_101700, CPAR2_101730, CPAR2_101740, CPAR2_101750, CPAR2_101760, CPAR2_101770, CPAR2_101800, CPAR2_101810, CPAR2_101830, CPAR2_101890, CPAR2_101900, CPAR2_101910, CPAR2_101940, CPAR2_102040, CPAR2_102050, CPAR2_102150, CPAR2_102180, CPAR2_102190, CPAR2_102200,
CPAR2_102240, CPAR2_102290, CPAR2_102310, CPAR2_102320, CPAR2_102370, CPAR2_102430, CPAR2_102480, CPAR2_102530, CPAR2_102550, CPAR2_102560, CPAR2_102570, CPAR2_102680, CPAR2_102700, CPAR2_102750, CPAR2_102780, CPAR2_102830, CPAR2_102850, CPAR2_102920, CPAR2_102960, CPAR2_102980, CPAR2_103020, CPAR2_103060, CPAR2_103070, CPAR2_103130, CPAR2_103150,
CPAR2_103160, CPAR2_103180, CPAR2_103190, CPAR2_103260, CPAR2_103310, CPAR2_103340, CPAR2_103410, CPAR2_103430, CPAR2_103460, CPAR2_103560, CPAR2_103620, CPAR2_103660, CPAR2_103670, CPAR2_103690, CPAR2_103700, CPAR2_103740, CPAR2_103840, CPAR2_103920, CPAR2_103950, CPAR2_104000, CPAR2_104080, CPAR2_104120, CPAR2_104170, CPAR2_104220, CPAR2_104240,
CPAR2_104250, CPAR2_104280, CPAR2_104330, CPAR2_104350, CPAR2_104380, CPAR2_104390, CPAR2_104430, CPAR2_104480, CPAR2_104620, CPAR2_104750, CPAR2_104760, CPAR2_104780, CPAR2_104820, CPAR2_104830, CPAR2_104850, CPAR2_104860, CPAR2_104870, CPAR2_104880, CPAR2_104900, CPAR2_104980, CPAR2_104990, CPAR2_105000, CPAR2_105010, CPAR2_105020, CPAR2_105040,
CPAR2_105060, CPAR2_105120, CPAR2_105140, CPAR2_105200, CPAR2_105210, CPAR2_105230, CPAR2_105240, CPAR2_105290, CPAR2_105320, CPAR2_105380, CPAR2_105390, CPAR2_105400, CPAR2_105410, CPAR2_105450, CPAR2_105480, CPAR2_105510, CPAR2_105520, CPAR2_105530, CPAR2_105560, CPAR2_105580, CPAR2_105630, CPAR2_105680, CPAR2_105700, CPAR2_105710, CPAR2_105760,
CPAR2_105830, CPAR2_105890, CPAR2_105990, CPAR2_106015, CPAR2_106020, CPAR2_106080, CPAR2_106090, CPAR2_106180, CPAR2_106190, CPAR2_106200, CPAR2_106230, CPAR2_106270, CPAR2_106370, FKS1, CPAR2_106410, CPAR2_106420, CPAR2_106470, CPAR2_106500, CPAR2_106520, CPAR2_106550, CPAR2_106560, CPAR2_106620, CPAR2_106630, CPAR2_106640, CPAR2_106660,
CPAR2_106670, CPAR2_106680, CPAR2_106690, CPAR2_106710, CPAR2_106720, CPAR2_106750, CPAR2_106760, CPAR2_106810, CPAR2_106820, CPAR2_106840, CPAR2_106850, CPAR2_106990, CPAR2_107000, CPAR2_107070, CPAR2_107080, CPAR2_107110, CPAR2_107120, CPAR2_107190, CPAR2_107210, CPAR2_107270, CPAR2_107280, CPAR2_107320, CPAR2_107340, CPAR2_107370, CPAR2_107380,
CPAR2_107390, CPAR2_107400, CPAR2_107410, CPAR2_107420, CPAR2_107450, CPAR2_107460, CPAR2_107510, CPAR2_107520, CPAR2_107560, CPAR2_107580, CPAR2_107610, CPAR2_107620, CPAR2_107630, CPAR2_107680, CPAR2_107720, CPAR2_107740, CPAR2_107750, CPAR2_107770, CPAR2_107780, CPAR2_107790, CPAR2_107850, CPAR2_107880, CPAR2_108000, CPAR2_108030, CPAR2_108050,
CPAR2_108060, CPAR2_108070, CPAR2_108100, CPAR2_108120, CPAR2_108200, CPAR2_108210, CPAR2_108220, CPAR2_108240, CPAR2_108260, CPAR2_108270, CPAR2_108290, CPAR2_108410, CPAR2_108430, CPAR2_108450, CPAR2_108480, CPAR2_108490, CPAR2_108540, CPAR2_108570, CPAR2_108610, CPAR2_108630, CPAR2_108660, CPAR2_108710, CPAR2_108740, CPAR2_108750, CPAR2_108800,
CPAR2_108820, CPAR2_108830, CPAR2_108840, CPAR2_108850, CPAR2_108860, CPAR2_108870, CPAR2_108880, CPAR2_108910, CPAR2_108940, CPAR2_108960, CPAR2_108970, CPAR2_108990, CPAR2_109000, CPAR2_109050, CPAR2_109060, CPAR2_109150, CPAR2_109180, CPAR2_109200, CPAR2_109270, CPAR2_109280, CPAR2_109300, CPAR2_109320, CPAR2_109330, CPAR2_109390, CPAR2_109410,
CPAR2_109440, CPAR2_109450, CPAR2_109470, CPAR2_109490, CPAR2_109530, CPAR2_109560, CPAR2_109570, CPAR2_109580, CPAR2_109590, CPAR2_109630, PHR2, CPAR2_109680, CPAR2_109750, CPAR2_109770, CPAR2_109790, CPAR2_109810, CPAR2_109860, CPAR2_109950, CPAR2_109970, CPAR2_109990, CPAR2_110020, CPAR2_110050, CPAR2_110060, CPAR2_110100, CPAR2_110130,
CPAR2_110210, CPAR2_110240, CPAR2_110260, CPAR2_110270, CPAR2_110300, CPAR2_110330, CPAR2_110410, CPAR2_110430, CPAR2_110440, CPAR2_110480, CPAR2_200010, CPAR2_200020, CPAR2_200150, CPAR2_200200, CPAR2_200220, CPAR2_200240, CPAR2_200320, CPAR2_200340, CPAR2_200380, CPAR2_200390, CPAR2_200400, CPAR2_200460, CPAR2_200480, CPAR2_200520, CPAR2_200600,
CPAR2_200620, CPAR2_200670, CPAR2_200690, CPAR2_200760, UGA3, CPAR2_200830, CPAR2_200880, CPAR2_200910, CPAR2_200920, CPAR2_201050, CPAR2_201070, CPAR2_201120, CPAR2_201140, CPAR2_201200, CPAR2_201300, CPAR2_201330, CPAR2_201460, CPAR2_201530, CPAR2_201600, CPAR2_201670, CPAR2_201700, CPAR2_201710, CPAR2_201750, CPAR2_201810, CPAR2_201880,
CPAR2_201900, CPAR2_202100, CPAR2_202170, CPAR2_202220, CPAR2_202250, CPAR2_202280, CPAR2_202300, CPAR2_202310, CPAR2_202340, CPAR2_202350, CPAR2_202380, CPAR2_202400, CPAR2_202410, CPAR2_202420, CPAR2_202460, CPAR2_202500, CPAR2_202530, CPAR2_202540, CPAR2_202560, CPAR2_202570, CPAR2_202780, CPAR2_202790, CPAR2_202800, CPAR2_202810, CPAR2_202850,
CPAR2_202880, CPAR2_202910, CPAR2_202970, CPAR2_202980, CPAR2_203010, CPAR2_203090, CPAR2_203110, CPAR2_203130, CPAR2_203150, CPAR2_203160, CPAR2_203250, CPAR2_203270, CPAR2_203330, CPAR2_203340, CPAR2_203360, CPAR2_203370, CPAR2_203380, CPAR2_203400, CPAR2_203420, CPAR2_203430, CPAR2_203450, CPAR2_203460, CPAR2_203540, CPAR2_203550, CPAR2_203560,
CPAR2_203570, CPAR2_203580, CPAR2_203630, CPAR2_203640, CPAR2_203670, CPAR2_203720, CPAR2_203750, CPAR2_203790, CPAR2_203830, CPAR2_203850, CPAR2_203860, CPAR2_203890, CPAR2_203950, CPAR2_203980, CPAR2_204000, CPAR2_204050, CPAR2_204070, CPAR2_204100, CPAR2_204110, CPAR2_204200, CPAR2_204210, CPAR2_204220, CPAR2_204250, CPAR2_204320, CPAR2_204350,
CPAR2_204430, CPAR2_204450, CPAR2_204480, CPAR2_204500, CPAR2_204530, CPAR2_204590, CPAR2_204620, CPAR2_204790, CPAR2_204820, CPAR2_204930, CPAR2_204940, CPAR2_204950, CPAR2_204970, CPAR2_205120, CPAR2_205130, CPAR2_205140, CPAR2_205160, CPAR2_205170, CPAR2_205190, CPAR2_205220, CPAR2_205240, CPAR2_205250, CPAR2_205310, CPAR2_205330, CPAR2_205410,
CPAR2_205420, CPAR2_205500, CPAR2_205510, CPAR2_205530, CPAR2_205550, CPAR2_205580, CPAR2_205610, CPAR2_205620, CPAR2_205650, CPAR2_205670, CPAR2_205750, CPAR2_205770, CPAR2_205800, CPAR2_205810, CPAR2_205820, CPAR2_205850, CPAR2_205890, CPAR2_205930, CPAR2_205950, CPAR2_206010, CPAR2_206050, CPAR2_206060, CPAR2_206080, CPAR2_206090, CPAR2_206110,
CPAR2_206120, CPAR2_206170, CPAR2_206190, CPAR2_206210, CPAR2_206220, CPAR2_206240, CPAR2_206250, CPAR2_206270, CPAR2_206300, CPAR2_206310, CPAR2_206320, CPAR2_206350, CPAR2_206380, CPAR2_206430, CPAR2_206490, CPAR2_206520, CPAR2_206610, CPAR2_206640, CPAR2_206700, CPAR2_206710, CPAR2_206720, CPAR2_206730, CPAR2_206740, CPAR2_206790, CPAR2_206810,
CPAR2_206880, CPAR2_206920, CPAR2_206990, CPAR2_207030, CPAR2_207090, CPAR2_207100, CPAR2_207110, CPAR2_207120, CPAR2_207130, CPAR2_207180, CPAR2_207200, CPAR2_207240, CPAR2_207260, CPAR2_207360, CPAR2_207370, CPAR2_207430, CPAR2_207440, CPAR2_207490, CPAR2_207500, CPAR2_207510, CPAR2_207520, CPAR2_207570, CPAR2_207580, CPAR2_207600, CPAR2_207660.1,
CPAR2_207670, CPAR2_207680, CPAR2_207690, CPAR2_207700, CPAR2_207780, CPAR2_207800, CPAR2_207920, CPAR2_207930, CPAR2_207940, CPAR2_208060, CPAR2_208080, CPAR2_208090, CPAR2_208150, CPAR2_208160, CPAR2_208190, CPAR2_208210, CPAR2_208260, CPAR2_208280, CPAR2_208300, CPAR2_208320, CPAR2_208340, CPAR2_208350, CPAR2_208410, CPAR2_208510, CPAR2_208520,
CPAR2_208550, CPAR2_208560, CPAR2_208610, CPAR2_208620, CPAR2_208630, CPAR2_208640, CPAR2_208670, CPAR2_208730, CPAR2_208830, CPAR2_208840, CPAR2_208860, CPAR2_208890, CPAR2_208900, CPAR2_208920, CPAR2_208940, CPAR2_208950, CPAR2_208960, CPAR2_209000, CPAR2_209020, CPAR2_209070, CPAR2_209100, CPAR2_209140, CPAR2_209210, CPAR2_209390, CPAR2_209420,
GWT1, CPAR2_209560, CPAR2_209640, CPAR2_209660, CPAR2_209680, CPAR2_209690, CPAR2_209760, CPAR2_209810, CPAR2_209830, CPAR2_209850, CPAR2_209860, CPAR2_209890, CPAR2_209900, CPAR2_209930, CPAR2_209950, CPAR2_209960, CPAR2_209970, CPAR2_210010, CPAR2_210020, CPAR2_210040, CPAR2_210070, CPAR2_210150, CPAR2_210160, CPAR2_210170, CPAR2_210260,
CPAR2_210280, CPAR2_210290, CPAR2_210300, CPAR2_210420, CPAR2_210430, CPAR2_210450, CPAR2_210460, CPAR2_210490, CPAR2_210530, CPAR2_210590, CPAR2_210610, CPAR2_210620, CPAR2_210690, CPAR2_210710, CPAR2_210720, CPAR2_210850, CPAR2_210880, CPAR2_210920, CPAR2_210930, CPAR2_210950, CPAR2_211040, CPAR2_211050, CPAR2_211060, CPAR2_211110, CPAR2_211130,
CPAR2_211160, CPAR2_211190, CPAR2_211230, CPAR2_211250, CPAR2_211260, CPAR2_211280, CPAR2_211320, CPAR2_211340, CPAR2_211350, CPAR2_211380, CPAR2_211400, CPAR2_211420, CPAR2_211440, CPAR2_211460, CPAR2_211480, CPAR2_211500, CPAR2_211530, CPAR2_211540, CPAR2_211600, CPAR2_211650, CPAR2_211660, CPAR2_211680, CPAR2_211710, CPAR2_211720, CPAR2_211750,
CPAR2_211800, CPAR2_211830, CPAR2_211860, CPAR2_211870, CPAR2_211880, CPAR2_211890, CPAR2_211920, CPAR2_211930, CPAR2_211950, CPAR2_212000, CPAR2_212010, CPAR2_212080, CPAR2_212110, CPAR2_212150, CPAR2_212200, CPAR2_212220, CPAR2_212270, CPAR2_212290, CPAR2_212300, CPAR2_212310, CPAR2_212330, CPAR2_212370, CPAR2_212410, CPAR2_212430, CPAR2_212480,
CPAR2_212490, CPAR2_212560, CPAR2_212580, CPAR2_212600, CPAR2_212650, CPAR2_212660, CPAR2_212670, CPAR2_212680, CPAR2_212770, CPAR2_212800, CPAR2_212940, CPAR2_212950, CPAR2_212990, CPAR2_213000, CPAR2_213050, CPAR2_213100, CPAR2_213140, CPAR2_213270, CPAR2_213280, CPAR2_213310, CPAR2_213320, CPAR2_213350, CPAR2_213440, CPAR2_213460, CPAR2_213520,
CPAR2_213540, CPAR2_213570, CPAR2_213600, NDT80, CPAR2_213650, CPAR2_213680, CPAR2_213700, CPAR2_213820, CPAR2_213840, CPAR2_213870, CPAR2_213880, CPAR2_213900, CPAR2_213930, CPAR2_213950, CPAR2_213990, CPAR2_214010, CPAR2_214030, CPAR2_214050, CPAR2_214070, CPAR2_214080, CPAR2_214090, CPAR2_214150, CPAR2_300020, CPAR2_300040, CPAR2_300110,
CPAR2_300150, CPAR2_300170, CPAR2_300180, CPAR2_300190, CPAR2_300200, CPAR2_300290, CPAR2_300300, CPAR2_300310, CPAR2_300390, CPAR2_300400, CPAR2_300440, CPAR2_300470, CPAR2_300490, CPAR2_300510, CPAR2_300520, CPAR2_300560, CPAR2_300570, CPAR2_300610, CPAR2_300660, CPAR2_300690, CPAR2_300710, CPAR2_300740, CPAR2_300750, CPAR2_300790, CPAR2_300810,
CPAR2_300840, CPAR2_300850, CPAR2_300970, CPAR2_301000, CPAR2_301030, CPAR2_301070, CPAR2_301100, CPAR2_301120, CPAR2_301160, CPAR2_301310, CPAR2_301360, CPAR2_301450, CPAR2_301460, CPAR2_301470, CPAR2_301520, CPAR2_301530, CPAR2_301620, CPAR2_301690, CPAR2_301700, CPAR2_301730, CPAR2_301740, CPAR2_301780, CPAR2_301790, CPAR2_301860, CPAR2_301900,
CPAR2_301910, CPAR2_301930, CPAR2_301950, CPAR2_302050, CPAR2_302160, CPAR2_302190, CPAR2_302230, CPAR2_302260, CPAR2_302350, CPAR2_302370, CPAR2_302390, CPAR2_302400, CPAR2_302410, CPAR2_302440, CPAR2_302490, CPAR2_302555, CPAR2_302560, CPAR2_302610, CPAR2_302660, CPAR2_302690, CPAR2_302700, CPAR2_302740, CPAR2_302750, CPAR2_302790, CPAR2_302850,
CPAR2_302910, CPAR2_303000, CPAR2_303040, CPAR2_303090, CPAR2_303140, CPAR2_303210, CPAR2_303220, CPAR2_303230, CPAR2_303260, CPAR2_303290, CPAR2_303370, CPAR2_303380, CPAR2_303390, CPAR2_303420, CPAR2_303430, CPAR2_303440, CPAR2_303470, CPAR2_303480, CPAR2_303520, CPAR2_303570, CPAR2_303590, CPAR2_303620, CPAR2_303630, CPAR2_303660, CPAR2_303690,
CPAR2_303700, CPAR2_303710, CPAR2_303810, CPAR2_303870, CPAR2_303880, CPAR2_303890, CPAR2_304020, CPAR2_304160, CPAR2_304180, CPAR2_304200, CPAR2_304230, CPAR2_304300, CPAR2_304320, CPAR2_304340, CPAR2_400010, CPAR2_400040, CPAR2_400050, CPAR2_400170, CPAR2_400220, CPAR2_400240, CPAR2_400260, CPAR2_400270, CPAR2_400280, CPAR2_400320, CPAR2_400330,
CPAR2_400350, CPAR2_400390, CPAR2_400440, CPAR2_400520, CPAR2_400530, CPAR2_400540, CPAR2_400610, CPAR2_400620, CPAR2_400630, CPAR2_400640, CPAR2_400660, CPAR2_400680, CPAR2_400700, CPAR2_400710, CPAR2_400720, CPAR2_400740, CPAR2_400790, CPAR2_400820, CPAR2_400830, CPAR2_400850, CPAR2_400880, CPAR2_400890, CPAR2_400940, CPAR2_400950, CPAR2_400990,
CPAR2_401020, CPAR2_401040, CPAR2_401070, CPAR2_401080, CPAR2_401110, CPAR2_401150, CPAR2_401160, CPAR2_401180, CPAR2_401190, CPAR2_401200, CPAR2_401360, CPAR2_401390, CPAR2_401400, CPAR2_401440, CPAR2_401450, CPAR2_401460, CPAR2_401480, CPAR2_401490, CPAR2_401550, CPAR2_401560, CPAR2_401570, CPAR2_401610, CPAR2_401620, CPAR2_401660, CPAR2_401700,
CPAR2_401770, CPAR2_401800, CPAR2_401820, CPAR2_401860, CPAR2_401880, CPAR2_401885, CPAR2_401940, CPAR2_401980, CPAR2_401990, CPAR2_402040, CPAR2_402090, CPAR2_402180, CPAR2_402220, CPAR2_402230, CPAR2_402250, CPAR2_402260, CPAR2_402320, CPAR2_402330, CPAR2_402400, CPAR2_402410, CPAR2_402480, CPAR2_402490, CPAR2_402580, CPAR2_402600, CPAR2_402620,
CPAR2_402660, CPAR2_402750, CPAR2_402760, CPAR2_402840, CPAR2_402850, CPAR2_402870, CPAR2_402930, CPAR2_402970, CPAR2_403000, CPAR2_403010, CPAR2_403080, CPAR2_403140, CPAR2_403170, CPAR2_403220, CPAR2_403250, CPAR2_403290, CPAR2_403300, CPAR2_403320, CPAR2_403420, CPAR2_403500, CPAR2_403570, CPAR2_403590, CPAR2_403600, CPAR2_403610, CPAR2_403620,
CPAR2_403640, CPAR2_403650, CPAR2_403710, CPAR2_403800, CPAR2_403820, CPAR2_403830, CPAR2_403920, CPAR2_403950, CPAR2_403960, CPAR2_403980, CPAR2_404000, CPAR2_404020, CPAR2_404040, CPAR2_404060, CPAR2_404070, CPAR2_404080, CPAR2_404090, CPAR2_404130, CPAR2_404140, CPAR2_404170, CPAR2_404180, CPAR2_404210, CPAR2_404220, CPAR2_404230, CPAR2_404270,
CPAR2_404300, CPAR2_404330, CPAR2_404390, CPAR2_404430, CPAR2_404460, CPAR2_404470, CPAR2_404490, CPAR2_404510, CPAR2_404540, CPAR2_404560, CPAR2_404620, CPAR2_404670, CPAR2_404680, CPAR2_404690, CPAR2_404740, CPAR2_404750, CPAR2_404760, ALS6, ALS7, CPAR2_404810, CPAR2_404860, CPAR2_404900, CPAR2_404910, CPAR2_404920, CPAR2_404960,
CPAR2_404980, CPAR2_405000, CPAR2_405050, CPAR2_405200, CPAR2_405240, CPAR2_405280, CPAR2_405300, CPAR2_405320, CPAR2_405400, CPAR2_405450, CPAR2_405470, CPAR2_405520, CPAR2_405540, CPAR2_405550, CPAR2_405580, CPAR2_405600, CPAR2_405610, CPAR2_405620, CPAR2_405660, CPAR2_405680, CPAR2_405700, CPAR2_405710, CPAR2_405750, CPAR2_405760, CPAR2_405770,
CPAR2_405780, CPAR2_405790, CPAR2_405800, CPAR2_405850, CPAR2_405870, CPAR2_405890, CPAR2_405940, CPAR2_406060, CPAR2_406130, CPAR2_406150, CPAR2_406160, CPAR2_406200, CPAR2_406260, CPAR2_406290, CPAR2_406300, CPAR2_406330, CPAR2_406350, CPAR2_406370, CPAR2_406430, CPAR2_406550, CPAR2_406590, CPAR2_406610, CPAR2_406630, CPAR2_406640, CPAR2_406650,
CPAR2_406660, CPAR2_406670, CPAR2_406700, CPAR2_406740, CPAR2_406750, CPAR2_406780, CPAR2_406790, CPAR2_406800, CPAR2_406810, CPAR2_406830, CPAR2_406870, CPAR2_406880, CPAR2_406900, CPAR2_406950, CPAR2_406980, CPAR2_406990, CPAR2_407000, CPAR2_407030, CPAR2_407050, CPAR2_407060, CPAR2_407080, CPAR2_407100, CPAR2_407170, CPAR2_407200, CPAR2_407270,
CPAR2_407360, CPAR2_407380, MP65, CPAR2_407420, CPAR2_407430, CPAR2_407450, CPAR2_407460, CPAR2_407470, CPAR2_407480, CPAR2_407490, CPAR2_407520, CPAR2_407530, CPAR2_407640, CPAR2_407650, CPAR2_407730, CPAR2_407750, CPAR2_407840, CPAR2_407860, CPAR2_407940, CPAR2_407970, CPAR2_500010, CPAR2_500050, CPAR2_500080, CPAR2_500120, CPAR2_500140,
CPAR2_500240, CPAR2_500260, CPAR2_500270, CPAR2_500340, CPAR2_500360, CPAR2_500370, CPAR2_500430, CPAR2_500450, CPAR2_500460, CPAR2_500480, CPAR2_500490, CPAR2_500500, CPAR2_500520, CPAR2_500670, CPAR2_500690, CPAR2_500740, CPAR2_500750, CPAR2_500770, CPAR2_500780, CPAR2_500790, CPAR2_500820, CPAR2_500840, CPAR2_500860, CPAR2_500970, CPAR2_501010,
CPAR2_501070, CPAR2_501120, CPAR2_501180, CPAR2_501210, CPAR2_501220, CPAR2_501280, CPAR2_501290, CPAR2_501330, CPAR2_501400, CPAR2_501410, CPAR2_501450, CPAR2_501480, CPAR2_501490, CPAR2_501520, CPAR2_501530, CPAR2_501540, CPAR2_501570, CPAR2_501630, CPAR2_501660, CPAR2_501700, CPAR2_501710, CPAR2_501730, CPAR2_501760, CPAR2_501770, CPAR2_501800,
CPAR2_501810, CPAR2_501910, CPAR2_501920, CPAR2_502000, CPAR2_502020, CPAR2_502030, CPAR2_502060, CPAR2_502100, CPAR2_502110, CHT21, CPAR2_502170, CPAR2_502210, CPAR2_502260, CPAR2_502280, CPAR2_502310, CPAR2_502340, CPAR2_502380, CPAR2_502400, CPAR2_502410, CPAR2_502460, CPAR2_502480, CPAR2_502500, CPAR2_502510, CPAR2_502550, CPAR2_502570,
CPAR2_502590, CPAR2_502600, CPAR2_502640, CPAR2_502650, CPAR2_502710, CPAR2_502720, CPAR2_502770, CPAR2_502780, CPAR2_502800, CPAR2_502900, CPAR2_502920, CPAR2_502930, CPAR2_502970, ERG4, CPAR2_503040, CPAR2_503070, CPAR2_503090, CPAR2_503100, CPAR2_503160, CPAR2_503200, CPAR2_503210, CPAR2_503220, CPAR2_503240, CPAR2_503250, CPAR2_503260,
CPAR2_503340, CPAR2_503380, CPAR2_503390, CPAR2_503420, CPAR2_503430, CPAR2_503460, CPAR2_503470, CPAR2_503480, CPAR2_503490, CPAR2_503500, CPAR2_503590, CPAR2_503600, CPAR2_503620, CPAR2_503660, CPAR2_503680, CPAR2_503700, CPAR2_503720, CPAR2_503750, CPAR2_503780, CPAR2_503800, CPAR2_503810, CPAR2_503860, CPAR2_503890, CPAR2_503920, CPAR2_504010,
CPAR2_504030, CPAR2_504080, CPAR2_504090, CPAR2_504100, CPAR2_504220, CPAR2_600040, CPAR2_600060, CPAR2_600160, CPAR2_600190, CPAR2_600220, CPAR2_600230, CPAR2_600280, CPAR2_600360, CPAR2_600380, CPAR2_600390, CPAR2_600410, CPAR2_600460, CPAR2_600500, CPAR2_600510, CPAR2_600570, CPAR2_600610, CPAR2_600650, CPAR2_600670, CPAR2_600690, CPAR2_600710,
CPAR2_600730, CPAR2_600750, CPAR2_600770, CPAR2_600790, CPAR2_600810, CPAR2_600820, CPAR2_600840, CPAR2_600870, CPAR2_600950, CPAR2_600960, CPAR2_600980, ARR3, CPAR2_601090, CPAR2_601150, CPAR2_601200, CPAR2_601300, CPAR2_601320, CPAR2_601350, CPAR2_601360, CPAR2_601390, CPAR2_601440, CPAR2_601470, CPAR2_601510, CPAR2_601540, CPAR2_601560,
CPAR2_601580, CPAR2_601650, CPAR2_601660, CPAR2_601700, CPAR2_601730, CPAR2_601760, CPAR2_601810, CPAR2_601850, CPAR2_601870, CPAR2_601880, CPAR2_601900, CPAR2_601950, CPAR2_601960, CPAR2_601970, CPAR2_601980, CPAR2_602020, CPAR2_602080, CPAR2_602100, CPAR2_602130, CPAR2_602140, CPAR2_602150, CPAR2_602230, CPAR2_602240, CPAR2_602260, CPAR2_602270,
CPAR2_602280, CPAR2_602330, CPAR2_602370, CPAR2_602390, CPAR2_602400, CPAR2_602450, CPAR2_602500, CPAR2_602570, CPAR2_602630, CPAR2_602640, CPAR2_602660, CPAR2_602670, CPAR2_602690, CPAR2_602700, CPAR2_602710, CPAR2_602720, CPAR2_602730, CPAR2_602740, CPAR2_602770, CPAR2_602800, CPAR2_602810, CPAR2_602830, CPAR2_602840, CPAR2_602860, CPAR2_602940,
CPAR2_602960, CPAR2_602970, CPAR2_602980, MDR1B, CPAR2_603030, CPAR2_603040, CPAR2_603050, CPAR2_603060, CPAR2_603070, CPAR2_603080, SUN41, CPAR2_603110, CPAR2_603160, CPAR2_603170, CPAR2_603180, CPAR2_603210, CPAR2_603220, CPAR2_603250, CPAR2_603260, CPAR2_603270, CPAR2_603290, CPAR2_603300, CPAR2_603320, CPAR2_603360, CPAR2_603410,
CPAR2_603420, CPAR2_603460, CPAR2_603480, CPAR2_603530, CPAR2_603580, CPAR2_603620, CPAR2_603640, CPAR2_603650, CPAR2_603680, CPAR2_603740, CPAR2_603750, CPAR2_603780, CPAR2_603790, CPAR2_700010, CPAR2_700020, CPAR2_700030, CPAR2_700040, CPAR2_700160, CPAR2_700200, CPAR2_700230, CPAR2_700270, CPAR2_700280, CPAR2_700290, CPAR2_700300, CPAR2_700310,
CPAR2_700330, CPAR2_700350, CPAR2_700420, CPAR2_700470, CPAR2_700520, CPAR2_700600, CPAR2_700610, CPAR2_700630, CPAR2_700680, CPAR2_700700, CPAR2_700710, CPAR2_700720, CPAR2_700750, CPAR2_700760, CPAR2_700770, CPAR2_700840, CPAR2_700910, CPAR2_700930, CPAR2_700950, CPAR2_700960, CPAR2_701020, CPAR2_701040, CPAR2_701080, CPAR2_701100, CPAR2_701120,
CPAR2_701150, CPAR2_701200, CPAR2_701210, CPAR2_701240, CPAR2_701260, CPAR2_701310, CPAR2_701410, CPAR2_701420, CPAR2_701460, CPAR2_701500, CPAR2_701510, CPAR2_701530, CPAR2_701590, CPAR2_701630, CPAR2_701640, CPAR2_701660, CPAR2_701700, CPAR2_701750, CPAR2_701770, CPAR2_701790, CPAR2_701830, CPAR2_701860, CPAR2_701890, CPAR2_701920, CPAR2_701930,
CPAR2_701950, CPAR2_701970, CPAR2_702020, CPAR2_702030, CPAR2_702080, CPAR2_702120, CPAR2_702130, CPAR2_702240, CPAR2_702300, CPAR2_702330, CPAR2_702360, CPAR2_702380, CPAR2_702430, CPAR2_702460, CPAR2_702480, CPAR2_702550, CPAR2_702630, SAP91, CPAR2_702790, CPAR2_702840, CPAR2_702850, CPAR2_702860, CPAR2_702910, CPAR2_702930, CPAR2_702980,
CPAR2_702990, CPAR2_703060, CPAR2_703100, CPAR2_703120, CPAR2_703130, CPAR2_703210, CPAR2_703240, CPAR2_703270, CPAR2_703280, CPAR2_703330, CPAR2_703340, CPAR2_703350, CPAR2_703390, CPAR2_703410, CPAR2_703420, CPAR2_703450, CPAR2_703460, CPAR2_703460.1, CPAR2_703570, CPAR2_703580, CPAR2_703590, CPAR2_703600, CPAR2_703610, CPAR2_703630, CPAR2_703670,
CPAR2_703690, CPAR2_703710, CPAR2_703720, CPAR2_703730, CPAR2_703750, CPAR2_703760, CPAR2_703800, CPAR2_703820, CPAR2_703870, CPAR2_703920, CPAR2_703950, CPAR2_704030, CPAR2_704060, CPAR2_704070, CPAR2_704130, CPAR2_704170, CPAR2_704180, CPAR2_704260, CPAR2_704270, CPAR2_704290, CPAR2_704370, CPAR2_800010, CPAR2_800020, CPAR2_800040, CPAR2_800050,
CPAR2_800160, CPAR2_800170, CPAR2_800180, CPAR2_800230, CPAR2_800240, CPAR2_800250, CPAR2_800300, CPAR2_800320, CPAR2_800340, CPAR2_800350, CPAR2_800360, CPAR2_800460, CPAR2_800470, CPAR2_800520, CPAR2_800540, CPAR2_800550, CPAR2_800560, CPAR2_800570, CPAR2_800590, CPAR2_800660, CPAR2_800690, CPAR2_800720, CPAR2_800760, CPAR2_800790, CPAR2_800810,
CPAR2_800830, CPAR2_800860, CPAR2_800870, CPAR2_800880, DAL81, CPAR2_800980, CPAR2_801000, CPAR2_801020, CPAR2_801030, CPAR2_801040, CPAR2_801050, CPAR2_801070, CPAR2_801080, CPAR2_801100, CPAR2_801130, CPAR2_801160, CPAR2_801250, CPAR2_801260, CPAR2_801270, CPAR2_801280, CPAR2_801340, CPAR2_801370, CPAR2_801440, CPAR2_801470, CPAR2_801500,
CPAR2_801510, CPAR2_801550, CPAR2_801620, CPAR2_801650, CPAR2_801690, CPAR2_801710, CPAR2_801720, CPAR2_801740, CPAR2_801750, CPAR2_801760, CPAR2_801780, CPAR2_801820, CPAR2_801830, CPAR2_801850, CPAR2_801870, CPAR2_801880, CPAR2_801890, CPAR2_801910, CPAR2_801990, CPAR2_802000, CPAR2_802030, CPAR2_802090, CPAR2_802130, CPAR2_802170, CPAR2_802190,
CPAR2_802200, CPAR2_802210, CPAR2_802230, CPAR2_802300, CPAR2_802330, CPAR2_802370, CPAR2_802400, CPAR2_802420, CPAR2_802430, CPAR2_802450, CPAR2_802470, CPAR2_802480, CPAR2_802490, CPAR2_802560, CPAR2_802570, CPAR2_802580, CPAR2_802670, CPAR2_802720, CPAR2_802730, CPAR2_802780, CPAR2_802790, CPAR2_802810, CPAR2_802820, CPAR2_802870, CPAR2_802880,
CPAR2_802950, CPAR2_802960, CPAR2_802990, CPAR2_803020, CPAR2_803100, CPAR2_803110, CPAR2_803210, CPAR2_803270, CPAR2_803280, CPAR2_803300, CPAR2_803320, CPAR2_803330, CPAR2_803340, CPAR2_803350, CPAR2_803390, CPAR2_803430, CPAR2_803490, CPAR2_803500, CPAR2_803520, CPAR2_803540, CPAR2_803650, CPAR2_803690, CPAR2_803700, CPAR2_803730, CPAR2_803790,
CPAR2_803820, CPAR2_803830, CPAR2_803850, CPAR2_803870, CPAR2_803940, CPAR2_803960, CPAR2_803990, CPAR2_804020, FKS2, CPAR2_804040, CPAR2_804050, CPAR2_804060, CPAR2_804090, CPAR2_804170, CPAR2_804210, CPAR2_804240, CPAR2_804250, CPAR2_804280, CPAR2_804290, CPAR2_804340, CPAR2_804430, CPAR2_804490, CPAR2_804520, CPAR2_804540, CPAR2_804650,
PLB5, CPAR2_804730, CPAR2_804740, CPAR2_804770, CPAR2_804910, CPAR2_804960, CPAR2_805000, CPAR2_805030, CPAR2_805050, CPAR2_805070, CPAR2_805100, CPAR2_805160, CPAR2_805180, CPAR2_805240, CPAR2_805260, CPAR2_805310, CPAR2_805350, CPAR2_805360, CPAR2_805390, CPAR2_805400, CPAR2_805420, CPAR2_805520, CPAR2_805540, CPAR2_805590, CPAR2_805650,
CPAR2_805690, CPAR2_805700, CPAR2_805710, CPAR2_805760, CPAR2_805850, CPAR2_806050, CPAR2_806110, CPAR2_806190, CPAR2_806200, CPAR2_806260, CPAR2_806270, CPAR2_806280, CPAR2_806310, CPAR2_806380, CPAR2_806390, CPAR2_806410, CPAR2_806420, CPAR2_806430, CPAR2_806440, CPAR2_806480, CPAR2_806540, CPAR2_806560, CPAR2_806580, CPAR2_806620, CPAR2_806630,
CPAR2_806640, CPAR2_806660, CPAR2_806690, CPAR2_806700, CPAR2_806770, CPAR2_806780, CPAR2_806820, CPAR2_806830, CPAR2_806910, CPAR2_806920, CPAR2_807030, CPAR2_807070, CPAR2_807080, CPAR2_807100, CPAR2_807160, CPAR2_807180, CPAR2_807200, CPAR2_807210, CPAR2_807230, CPAR2_807240, CPAR2_807260, CPAR2_807280, CPAR2_807320, CPAR2_807360, CPAR2_807370,
CPAR2_807410, CPAR2_807440, CPAR2_807460, CPAR2_807490, CPAR2_807520, CPAR2_807550, CPAR2_807660, CPAR2_807670, CPAR2_807730, CPAR2_807740, CPAR2_807760, CPAR2_807780, CPAR2_807790, CPAR2_807830, CPAR2_807850, CPAR2_807860, CPAR2_807910, CPAR2_807930, CPAR2_807970, CPAR2_808010, CPAR2_808060, CPAR2_808110, CPAR2_808140, CPAR2_808150, CPAR2_808160,
CPAR2_808170, CPAR2_808220, CPAR2_808230, CPAR2_808250, CPAR2_808380, CPAR2_808400, CPAR2_808410, CPAR2_808420, CPAR2_808430, CPAR2_808460, CPAR2_808470, CPAR2_808510, CPAR2_808520, CPAR2_808540, CPAR2_808580, CPAR2_808610, CPAR2_808620, CPAR2_808630, CPAR2_808640, CPAR2_808650, CPAR2_808680, CPAR2_808710, CPAR2_808760, CPAR2_808790, CPAR2_808890,
CPAR2_808910, PLB51, CPAR2_808970, CPAR2_808990, CPAR2_809020, CPAR2_809060, EFG1, EFH1, FAV1, FAV2, FAV3, GAD1, GAL7, GAP2, GAT1, GRP2, HIP1, HOM3, HSX11, ILS1, ILV5, KAR2, KGD2, LAG1, LAP4,
LAT1, LEU4, LIP1, LIP2, LPD1, LPG20, LYS2, MIP1, MIS12, MLT1, MNX1, MRR1, NTC1, OCH1, ROD1, RPA190, RPO41, RTA3, SER1, SER33, SLS1, SMF12, SOU2, STP4, SUP35,
VID27, tG(GCC)2, tL(AAG)1
